Mapping the molecular architecture required for lipid-binding pockets using a subset of established and orphan GPCRs
Mapping the molecular architecture required for lipid-binding pockets using a subset of established and orphan GPCRs. Shanthi Nagarajan, et al. J Chem Inf Model. ;61(7):3442-3452. PMC8630984, F1

Schematic representation of biosynthetic pathway of membrane derived lipid molecules and known GPCR receptors.

Candidate Homo sapiens genes, from OCR of the figure and alias matching: LPA, GPR87, LPAR6, GPR35, GPR34, PTGER1, PTGER2, PTGDR, PTGER4, PTGER3, PTGIR, PTGFR, TBXA2R, GPR75, FPR2, LTB4R2, GPR32
Candidate Mus musculus genes, from OCR of the figure and alias matching: Lpar2, Lpar3, Gpr87, Lpar6, Gpr35, Gpr34, Ptger1, Ptger2, Ptgdr, Ptger4, Ptger3, Ptgfr, Tbxa2r, Gpr75, oh, Fpr2, Ltb4r1, Ltb4r2
